grk7b (ZFIN:ZDB-GENE-030904-3)
Organism: Danio rerio
Type: Gene Ontology causal activity model

Annotated activities:
- grk7b has rhodopsin kinase activity [PMID 16787417]